# GABA-A receptor, alpha1-beta2-delta
Organism: Homo sapiens
Complex Portal accession: CPX-8578
Also called: GABA-A (a1-b2-d) receptor; GABA-A alpha1/beta2/delta receptor; Gamma-aminobutyric acid (GABA-A) receptor; GABRA1/GABRB2/GABRD receptor
Assembly: Heteropentamer

Ligand-gated chloride channel which acts as the main driver of fast inhibitory neurotransmission in the nervous system. GABA (CHEBI:16865), the major inhibitory neurotransmitter in the vertebrate brain, mediates neuronal inhibition by binding to the GABA/benzodiazepine receptor and opening a chloride ion-selective pore. GABA receptors containing alpha/beta/delta subunits are localized to extra- and peri-synaptic membranes where a low concentration of ambient of GABA enables them to be one of the primary mediators of tonic inhibition. Associated with extrasynaptic activity and known to be involved in the ventral tegmental area (VTA) pathway in the brain's hippocampus. Assemble in specific combinations of receptor subunits from a pool of nineteen in a cell-type specific manner, giving rise to receptors with distinct distributions and functions in both physiological and disease states. Their many allosteric sites, which bind compounds with anticonvulsant, anti-anxiety, analgesic, sedative and anaesthetic properties make GABA-A receptors attractive drug targets. Benzodiazepine-insensitive, but high sensitivity to low GABA concentrations and ethanol, an indirect GABA agonist; acohol mimics GABA, binds to GABA receptors and inhibits neuronal signaling.

Properties: GABA-A receptor, alpha-1/beta-2/delta (a1b2d) assembly contains 2 x a1, 2 x b2 and 1 x d subunits, arranged around a central chloride ion channel in a symmetrical fashion. Neurotransmitter binding site is typically at the extracellular interface between two neighboring subunits, where the principal face (+) is made up of three loops (A, B, and C), and the complementary face (-) of three beta-strands and one loop (D, E, F, or G). Receptor components comprise an extracellular domain (ECD) rich in beta-sheets, a transmembrane domain (TMD) consisting of four alpha helices, and two intracellular, unstructured loops; a short M1-2 and a longer M3-4 loop, connecting the alpha-helices. The ECDs harbor the sites for the natural agonist GABA and drugs, while the TMD hosts the binding site for allosteric modulators such as endogenous neurosteroids and anesthetics like barbiturates.

Gene Ontology: chloride channel activity (GO:0005254); GABA-A receptor activity (GO:0004890); neurotransmitter receptor activity (GO:0030594); extrasynaptic signaling via GABA (GO:0160001); GABA-A receptor complex (GO:1902711)

Components:
- GABRD (Gamma-aminobutyric acid receptor subunit delta, UniProt O14764), 1 copy
- GABRA1 (Gamma-aminobutyric acid receptor subunit alpha-1, UniProt P14867), 2 copies
- GABRB2 (Gamma-aminobutyric acid receptor subunit beta-2, UniProt P47870), 2 copies

Ligands: Gamma-aminobutyric acid (CHEBI:16865); Ethanol (CHEBI:16236)
Comment: GABA-A receptor (a1/b2/d) exhibit an extremely low efficacy for GABA mediated activation and are essentially silent, but upon exposure to neurosteroids or compounds, could exert a profound inhibition in the brain; tracazolate (CHEBI:92596) and the endogenous neurosteroid, tetrahydrodeoxycorticosterone (CHEBI:34461) both increase the maximal current amplitude even in the presence of saturating GABA concentrations.
Rhea reactions: RHEA:29823
ChEMBL targets: CHEMBL4296044
Evidence: biological system reconstruction evidence based on inference from background scientific knowledge used in manual assertion (ECO:0005547)
References: PMID 18204487, PMID 36804572, PMID 15115768, PMID 34153311, PMID 34417930, PMID 17159992, PMID 19766404